Regulon: pdeL regulon
Organism: Escherichia coli str. K-12 substr. MG1655
Source: Abasy Atlas
Regulator gene: DNA-binding transcriptional regulator/c-di-GMP phosphodiesterase PdeL

Activated targets (1):
- pdeL, DNA-binding transcriptional regulator/c-di-GMP phosphodiesterase PdeL: strong evidence

Repressed targets (6):
- fliI (b1941), flagellum-specific ATP synthase FliI: strong evidence
- fliH (b1940), flagellar biosynthesis protein FliH: strong evidence
- fliK (b1943), flagellar hook-length control protein FliK: strong evidence
- fliJ (b1942), flagellar biosynthesis protein FliJ: strong evidence
- fliG (b1939), flagellar motor switch protein FliG: strong evidence
- fliF (b1938), flagellar M-ring protein FliF; basal-body MS(membrane and supramembrane)-ring and collar protein: strong evidence
